Inhibition of angiotensin-converting enzyme 2 leading to liver fibrosis
Homo sapiens pathway, WikiPathways WP5746
Classified as: liver disease pathway

Molecular Adverse Outcome Pathway for AOP 383, "Inhibition of Angiotensin-converting enzyme 2 leading to liver fibrosis". Key Event nodes and the relationships between them are from AOP-Wiki RDF 97191db (2026-08-01); the green pathway nodes are the molecular pathways mapped to each Key Event and approved in the molAOP Builder (snapshot 2026-08-13).

How the pathway is wired (the order is not curated; it follows the arrows of the diagram):
1. KE1740: Induced dysregulation of ACE2 is linked to [ACE inhibitor pathway]
2. KE1740: Induced dysregulation of ACE2 -> KE1743: Increase plasma Ang II
3. KE1743: Increase plasma Ang II is linked to [Renin-angiotensin-aldosterone system (RAAS)]
4. KE1743: Increase plasma Ang II -> KE1852: Increased Ang II type 1 receptor (AT1R)
5. KE1852: Increased Ang II type 1 receptor (AT1R) is linked to [Angiotensin II receptor type 1 pathway]
6. KE1852: Increased Ang II type 1 receptor (AT1R) -> KE1115: Increase, Reactive oxygen species
7. KE1115: Increase, Reactive oxygen species is linked to [Oxidative stress response]
8. KE1115: Increase, Reactive oxygen species is linked to [Molecular pathway for oxidative stress]
9. KE1115: Increase, Reactive oxygen species -> KE1501: Increase, Extracellular matrix deposition
10. KE1501: Increase, Extracellular matrix deposition is linked to [Matrix metalloproteinases]
11. KE1501: Increase, Extracellular matrix deposition is linked to [Metabolic pathways of fibroblasts]
12. KE1501: Increase, Extracellular matrix deposition is linked to [TGF-beta receptor signaling]
13. KE1501: Increase, Extracellular matrix deposition -> KE344: Increase, Liver fibrosis
14. KE344: Increase, Liver fibrosis is linked to [Type I collagen synthesis in the context of osteogenesis imperfecta]

Linked pathways: TGF-beta receptor signaling; Type I collagen synthesis in the context of osteogenesis imperfecta; Renin-angiotensin-aldosterone system (RAAS); Angiotensin II receptor type 1 pathway; Molecular pathway for oxidative stress; Oxidative stress response; Matrix metalloproteinases; Metabolic pathways of fibroblasts; ACE inhibitor pathway
Notes on components:
- [TGF-beta receptor signaling]: molAOP Builder mapping: high confidence, undefined connection; assessment relationship=None, basis=None, specificity=None, coverage=None; approved 2026-07-29T17:45:00.692033
- [Type I collagen synthesis in the context of osteogenesis imperfecta]: molAOP Builder mapping: medium confidence, causative connection; assessment relationship=causative, basis=known, specificity=includes, coverage=minor; approved 2026-07-29T16:51:24.930753
- [Renin-angiotensin-aldosterone system (RAAS)]: molAOP Builder mapping: high confidence, causative connection; assessment relationship=None, basis=None, specificity=None, coverage=None; approved 2026-04-12T16:58:56.163068
- [Angiotensin II receptor type 1 pathway]: molAOP Builder mapping: high confidence, causative connection; assessment relationship=None, basis=None, specificity=None, coverage=None; approved 2026-04-12T16:58:42.977046
- [Molecular pathway for oxidative stress]: molAOP Builder mapping: high confidence, responsive connection; assessment relationship=None, basis=None, specificity=None, coverage=None; approved 2026-03-03T08:48:46.883531
- [Oxidative stress response]: molAOP Builder mapping: high confidence, responsive connection; assessment relationship=responsive, basis=known, specificity=includes, coverage=keysteps; approved 2026-07-29T16:51:24.933445
- [Matrix metalloproteinases]: molAOP Builder mapping: medium confidence, other connection; assessment relationship=bidirectional, basis=possible, specificity=includes, coverage=minor; approved 2026-07-29T16:46:54.162177
- [Metabolic pathways of fibroblasts]: molAOP Builder mapping: low confidence, other connection; assessment relationship=bidirectional, basis=likely, specificity=includes, coverage=minor; approved 2026-08-13T12:11:39.101173
- [ACE inhibitor pathway]: molAOP Builder mapping: medium confidence, other connection; assessment relationship=None, basis=None, specificity=None, coverage=None; approved 2026-04-12T16:58:47.951073
References:
- Martens M et al. (2022) Providing Adverse Outcome Pathways from the AOP-Wiki in a Semantic Web Format to Increase Usability and Accessibility of the Content Appl In Vitro Toxicol. PMID 35388368
- Martens M et al. (2018) Introducing WikiPathways as a Data-Source to Support Adverse Outcome Pathways for Regulatory Risk Assessment of Chemicals and Nanomaterials Front Genet. PMID 30622555